Carvedilol
KEGG compound C06875

## Properties
  Formula: C24H26N2O4
  Exact mass: 406.1893
  Mol weight: 406.47

## Comment
  Same as: D00255

## Cross-references
  CAS: 72956-09-3
  PubChem: 9092
  ChEBI: 3441
  J-GLOBAL: J33.955E
